UTS2B
Organism: Homo sapiens
Protein name: Urotensin-2B

Receptors in cell-cell communication lists:
UTS2R (Urotensin-2 receptor): listed by Baccin 2019 (via LIANA), CellChatDB (via LIANA), CellChatDB v2, CellPhoneDB (via LIANA), CellPhoneDB v5, CellTalkDB, Cellinker (via LIANA), ConnectomeDB2025, Guide to Pharmacology (via LIANA), LIANA consensus, LRdb, NicheNet v1, NicheNet v2, OmniPath ligrecextra, Pavlicev 2017, Qiao 2014, Ramilowski 2015, connectomeDB2020, iTALK; UROTENSIN signalling; secreted signaling; Signaling by Urocortin/Urotensin; ligand-receptor; secreted ligand; literature supported; stimulation; PMID 31556942, 14550283, 11015293, 17628210, 18710417
SSTR5 (Somatostatin receptor type 5): listed by CellChatDB (via LIANA), CellChatDB v2, Cellinker (via LIANA), ConnectomeDB2025, LIANA consensus, NicheNet v2; UROTENSIN signalling; secreted signaling; inferred from the human pair; PMID 31556942
ADRA1A (Alpha-1A adrenergic receptor): listed by NicheNet v1; predicted
ADRA1B (Alpha-1B adrenergic receptor): listed by NicheNet v1; predicted
ADRA1D (Alpha-1D adrenergic receptor): listed by NicheNet v1; predicted
AGTR1 (Type-1 angiotensin II receptor): listed by NicheNet v1; predicted
AVPR1A (Vasopressin V1a receptor): listed by NicheNet v1; predicted
AVPR1B (Vasopressin V1b receptor): listed by NicheNet v1; predicted
BDKRB1 (B1 bradykinin receptor): listed by NicheNet v1; predicted
BDKRB2 (B2 bradykinin receptor): listed by NicheNet v1; predicted
CASR (Extracellular calcium-sensing receptor): listed by NicheNet v1; predicted
CCKAR (Cholecystokinin receptor type A): listed by NicheNet v1; predicted
CCKBR (Gastrin/cholecystokinin type B receptor): listed by NicheNet v1; predicted
CHRM1 (Muscarinic acetylcholine receptor M1): listed by NicheNet v1; predicted
CHRM3 (Muscarinic acetylcholine receptor M3): listed by NicheNet v1; predicted
CHRM5 (Muscarinic acetylcholine receptor M5): listed by NicheNet v1; predicted
CYSLTR1 (Cysteinyl leukotriene receptor 1): listed by NicheNet v1; predicted
CYSLTR2 (Cysteinyl leukotriene receptor 2): listed by NicheNet v1; predicted
EDNRA (Endothelin-1 receptor): listed by NicheNet v1; predicted
EDNRB (Endothelin receptor type B): listed by NicheNet v1; predicted
F2R (Proteinase-activated receptor 1): listed by NicheNet v1; predicted
F2RL1 (Proteinase-activated receptor 2): listed by NicheNet v1; predicted
F2RL2 (Proteinase-activated receptor 3): listed by NicheNet v1; predicted
F2RL3 (Proteinase-activated receptor 4): listed by NicheNet v1; predicted
FFAR1 (Free fatty acid receptor 1): listed by NicheNet v1; predicted
FFAR2 (Free fatty acid receptor 2): listed by NicheNet v1; predicted
FFAR3 (Free fatty acid receptor 3): listed by NicheNet v1; predicted
FPR2 (N-formyl peptide receptor 2): listed by NicheNet v1; predicted
GCGR (Glucagon receptor): listed by NicheNet v1; predicted
GHSR (Growth hormone secretagogue receptor type 1): listed by NicheNet v1; predicted
GNRHR (Gonadotropin-releasing hormone receptor): listed by NicheNet v1; predicted
GPR132 (Probable G protein-coupled receptor 132): listed by NicheNet v1; predicted
GPR17 (Uracil nucleotide/cysteinyl leukotriene receptor): listed by NicheNet v1; predicted
GPR4 (G protein-coupled receptor 4): listed by NicheNet v1; predicted
GPR65 (G protein-coupled receptor 65): listed by NicheNet v1; predicted
GPR68 (G protein-coupled receptor 68): listed by NicheNet v1; predicted
GPRC6A (G protein-coupled receptor family C group 6 member A): listed by NicheNet v1; predicted
GRM1 (Metabotropic glutamate receptor 1): listed by NicheNet v1; predicted
GRM5 (Metabotropic glutamate receptor 5): listed by NicheNet v1; predicted
GRPR (Gastrin-releasing peptide receptor): listed by NicheNet v1; predicted
HCRTR1 (Orexin/Hypocretin receptor type 1): listed by NicheNet v1; predicted
HCRTR2 (Orexin receptor type 2): listed by NicheNet v1; predicted
HRH1 (Histamine H1 receptor): listed by NicheNet v1; predicted
HTR2A (5-hydroxytryptamine receptor 2A): listed by NicheNet v1; predicted
HTR2B (5-hydroxytryptamine receptor 2B): listed by NicheNet v1; predicted
HTR2C (5-hydroxytryptamine receptor 2C): listed by NicheNet v1; predicted
KISS1R (KiSS-1 receptor): listed by NicheNet v1; predicted
LPAR1 (Lysophosphatidic acid receptor 1): listed by NicheNet v1; predicted
LPAR2 (Lysophosphatidic acid receptor 2): listed by NicheNet v1; predicted
LPAR3 (Lysophosphatidic acid receptor 3): listed by NicheNet v1; predicted
LPAR4 (Lysophosphatidic acid receptor 4): listed by NicheNet v1; predicted
LPAR5 (Lysophosphatidic acid receptor 5): listed by NicheNet v1; predicted
LPAR6 (Lysophosphatidic acid receptor 6): listed by NicheNet v1; predicted
LTB4R (Leukotriene B4 receptor 1): listed by NicheNet v1; predicted
LTB4R2 (Leukotriene B4 receptor 2): listed by NicheNet v1; predicted
MCHR1 (Melanin-concentrating hormone receptor 1): listed by NicheNet v1; predicted
NMBR (Neuromedin-B receptor): listed by NicheNet v1; predicted
NMUR1 (Neuromedin-U receptor 1): listed by NicheNet v1; predicted
NMUR2 (Neuromedin-U receptor 2): listed by NicheNet v1; predicted
NPFFR1 (Neuropeptide FF receptor 1): listed by NicheNet v1; predicted
NPFFR2 (Neuropeptide FF receptor 2): listed by NicheNet v1; predicted
NPSR1 (Neuropeptide S receptor): listed by NicheNet v1; predicted
NTSR1 (Neurotensin receptor type 1): listed by NicheNet v1; predicted
NTSR2 (Neurotensin receptor type 2): listed by NicheNet v1; predicted
OPN4 (Melanopsin): listed by NicheNet v1; predicted
OXTR (Oxytocin receptor): listed by NicheNet v1; predicted
P2RY1 (P2Y purinoceptor 1): listed by NicheNet v1; predicted
P2RY10 (Putative P2Y purinoceptor 10): listed by NicheNet v1; predicted
P2RY2 (P2Y purinoceptor 2): listed by NicheNet v1; predicted
P2RY6 (P2Y purinoceptor 6): listed by NicheNet v1; predicted
PROKR1 (Prokineticin receptor 1): listed by NicheNet v1; predicted
PROKR2 (Prokineticin receptor 2): listed by NicheNet v1; predicted
PTAFR (Platelet-activating factor receptor): listed by NicheNet v1; predicted
PTGER1 (Prostaglandin E2 receptor EP1 subtype): listed by NicheNet v1; predicted
PTGFR (Prostaglandin F2-alpha receptor): listed by NicheNet v1; predicted
QRFPR (Pyroglutamylated RF-amide peptide receptor): listed by NicheNet v1; predicted
TACR1 (Substance-P receptor): listed by NicheNet v1; predicted
TACR2 (Substance-K receptor): listed by NicheNet v1; predicted
TACR3 (Neuromedin-K receptor): listed by NicheNet v1; predicted
TBXA2R (Thromboxane A2 receptor): listed by NicheNet v1; predicted
TRHR (Thyrotropin-releasing hormone receptor): listed by NicheNet v1; predicted
XCR1 (Chemokine XC receptor 1): listed by NicheNet v1; predicted